MNXR160810: Phosphatidylinositol-4-phosphate 5-phosphatase (18:2(9Z,12Z)/16:1(9Z))

Reaction: 1-Phosphatidyl-1D-myo-inositol 4,5-bisphosphate(18:2(9Z,12Z)/16:1(9Z)) (MNXM1093656) + H2O (WATER) = 1-Phosphatidyl-1D-myo-inositol 4-phosphate(18:2(9Z,12Z)/16:1(9Z)) (MNXM1093674) + phosphate (MNXM9)
Not balanced or not checked.

The same reaction in each source database:
- BiGG PIP5P_LNA_HDE_c (Phosphatidylinositol-4-phosphate 5-phosphatase (18:2(9Z,12Z)/16:1(9Z))): Phosphate + 1-Phosphatidyl-1D-myo-inositol 4-phosphate(18:2(9Z,12Z)/16:1(9Z)) = H2O H2O + 1-Phosphatidyl-1D-myo-inositol 4,5-bisphosphate(18:2(9Z,12Z)/16:1(9Z))
